Dmd (MGI:MGI:94909)
Organism: Mus musculus
Type: Gene Ontology causal activity model

Annotated activities:
- Dmd acts causally upstream of or within regulation of DNA-templated transcription [mutant phenotype: PMID 7919967]
- Dmd acts causally upstream of or within regulation of gene expression [mutant phenotype: PMID 22000014]
- Dmd acts causally upstream of or within establishment of blood-nerve barrier [mutant phenotype: PMID 12673830]
- Dmd acts causally upstream of or within negative regulation of ERK1 and ERK2 cascade (occurs in diaphragm) [mutant phenotype: PMID 14718391]
- Dmd acts causally upstream of or within regulation of membrane potential (occurs in skeletal muscle fiber) [mutant phenotype: PMID 11882673]
- Dmd acts causally upstream of or within myotube cell development (occurs in vertebral axis musculature) [mutant phenotype: PMID 19535499]
- Dmd acts causally upstream of or within response to muscle stretch (occurs in skeletal muscle fiber) [mutant phenotype: PMID 11882673]
- Dmd acts causally upstream of or within muscle cell development [genetic interaction: PMID 8007658]
- Dmd acts causally upstream of or within nucleus localization (occurs in myotube) [mutant phenotype: PMID 19535499]
- Dmd acts causally upstream of or within skeletal muscle tissue development (results in development of diaphragm) [genetic interaction: PMID 12895031]
- Dmd acts causally upstream of or within skeletal muscle tissue regeneration [mutant phenotype: PMID 32483152]
- Dmd acts causally upstream of or within response to muscle stretch (occurs in diaphragm) [mutant phenotype: PMID 14718391]
- Dmd acts causally upstream of or within skeletal muscle tissue development [mutant phenotype: PMID 16371353]
- Dmd acts causally upstream of or within muscle cell cellular homeostasis (occurs in soleus) [mutant phenotype: PMID 6583703]
- Dmd acts causally upstream of or within muscle organ development [mutant phenotype: PMID 14645204]
- Dmd acts causally upstream of or within muscle cell cellular homeostasis (occurs in gastrocnemius muscle) [mutant phenotype: PMID 6583703]
- Dmd acts causally upstream of or within myotube cell development (occurs in limb) [mutant phenotype: PMID 19535499]
- Dmd acts causally upstream of or within establishment of glial blood-brain barrier [mutant phenotype: PMID 12673830]
- Dmd acts causally upstream of or within olfactory nerve structural organization (occurs in vomeronasal organ) [mutant phenotype: PMID 18586242]
- Dmd acts causally upstream of, positive effect (+) synaptic transmission, cholinergic (occurs in skeletal musculature; occurs in cell of skeletal muscle) [mutant phenotype: PMID 9334395]
- Dmd has protein binding; input Pgm5 [physical interaction: PMID 7890770]
- Dmd has protein binding; input Cadps2 [physical interaction: PMID 12659812]
- Dmd has protein binding; input Sgcb [physical interaction: PMID 16524571]
- Dmd has protein binding; occurs in hindlimb musculature [physical interaction: PMID 18252718]
- Dmd has protein binding; input Cadps [physical interaction: PMID 12659812]
- Dmd has protein binding; input Utrn [physical interaction: PMID 7890770]
- Dmd has protein binding; input Cav3 [physical interaction: PMID 8663016]
Other statements:
- Dmd (located in Z disc) [direct assay: PMID 7890770]
- Dmd (located in cell junction) [direct assay: PMID 25139234]
- Dmd (located in cell-substrate junction) [direct assay: PMID 7890770]
- Dmd (located in membrane raft (part of skeletal musculature; part of cell of skeletal muscle)) [direct assay: PMID 11259414]
- Dmd (located in neuron projection terminus (part of retina outer plexiform layer; part of eye photoreceptor cell)) [direct assay: PMID 12115694]
- Dmd (located in plasma membrane) [direct assay: PMID 17164264]
- Dmd (located in sarcolemma (part of quadriceps femoris muscle; part of cell of skeletal muscle)) [direct assay: PMID 11115849]
- Dmd (located in sarcolemma (part of skeletal muscle tissue)) [direct assay: PMID 7890770]
- Dmd (located in sarcolemma (part of skeletal musculature; part of cell of skeletal muscle)) [direct assay: PMID 11259414]
- Dmd (located in sarcolemma) [direct assay: PMID 12711699]
- Dmd (located in sarcolemma) [direct assay: PMID 16371353]
- Dmd (located in synapse) [direct assay: PMID 10995443]
- Dmd (part of dystrophin-associated glycoprotein complex) [direct assay: PMID 7890770]
- Dmd (part of protein-containing complex) [sequence orthology: PMID 18468998]
- sarcolemma (part of skeletal musculature) [direct assay: PMID 16810681]
- sarcolemma (part of skeletal musculature) [direct assay: PMID 8663016]